PCCB: pathway-derived functional interactions
Reactome functional interaction network. Organism: Homo sapiens.

PCCB is acted on by [catalysis] HLCS.
PCCB is functionally linked, without direction, to [same complex, shared input] LONP1.
PCCB is functionally linked, without direction, to [same complex] PCCA.